ADCYAP1
Organism: Bos taurus
Protein name: Pituitary adenylate cyclase-activating polypeptide

Receptors in cell-cell communication lists:
1. ADCYAP1R1 (Pituitary adenylate cyclase-activating polypeptide type I receptor): listed by ConnectomeDB2025; PMID 10100920, 10583729, 11931347, 12429744, 16930633, 8146174, 8253796, 8703026
2. SCTR: listed by ConnectomeDB2025; inferred from the human pair; PMID 1335692
3. VIPR1: listed by ConnectomeDB2025; inferred from the human pair; PMID 11897681, 16930633, 8791009, 9928018
4. VIPR2: listed by ConnectomeDB2025; inferred from the human pair; PMID 16930633, 9928018